Organism: Homo sapiens

Ligands in cell-cell communication lists:
- TGFB3 (Transforming growth factor beta-3 proprotein): listed by CellPhoneDB v5; Signaling by Transforming growth factor; ligand-receptor

Receptor: ITGB8+ITGAV